Pathway figure: Important molecular pathways and drug targets in RCC
Paper: Adjuvant Therapy in Renal Cell Carcinoma—Past, Present, and Future. Tobias Janowitz, et al. Semin Oncol. 2013 Aug;40(4):482-491. PMC3765962, F2
Automatic matches of the figure's words to Homo sapiens gene names (unchecked): VHL, MTOR, PGK1, EPO, LDHA, FLT1, KDR, FLT4

Caption: Important molecular pathways and drug targets in RCC. Inactive VHL leads to increased concentrations of HIF-alpha subunits. The PI3K/mTOR pathway also increases expression of HIF-alpha subunits. The resulting transcriptional stimulation of the HIF response element HRE and the rise in VEGF production stimulates endothelial growth and increased vascular supply to the tumor. Targeted therapies inhibit a variety of molecules along the involved signaling cascades in both tumor and endothelial cells. VHL,Von Hippel Lindau; HIF, hypoxia-induced factor; HRE, HIF response element; VEGF, vascular endothelial growth factor; mTOR, mammalian target of rapamycin; MAPK, mitogen-activated protein kinase. Adapted with permission of Future Medicine Ltd.
